Kinetic measurements of one enzymatic reaction (part 2 of 2)
Homo sapiens: alcohol dehydrogenase (EC 1.1.1.1), ADH1C (P00326). Source: Specificity of human alcohol dehydrogenase 1C*2 (gamma2gamma2) for steroids and simulation of the uncompetitive inhibition of ethanol metabolism (PMID 12604203).
  NAD+ + Ethanol => NADH + H+ + Acetaldehyde; tissue liver; inhibited by 5alpha-Androstane-17beta-ol-3-one; rate law Uncompetitive inhibition; recombinant; pH 7.3, 37 °C; concentration(5alpha-Androstane-17beta-ol-3-one) 3.4e-05 to 0.000103 M, Ki(5alpha-Androstane-17beta-ol-3-one) 2.8e-05 M, concentration(Ethanol) 0.00025 to 0.0023 M, concentration(NAD+) 0.0005 M, kcat 1.2 s^-1
  Ethanol + NAD+ => Acetaldehyde + NADH + H+; tissue liver; inhibited by 5alpha-Androstane-17beta-ol-3-one; rate law Uncompetitive inhibition; recombinant; pH 7.3, 37 °C; concentration(Ethanol) 0.01 M, Ki(5alpha-Androstane-17beta-ol-3-one) 1.4e-05 M, concentration(NAD+) 5.5e-06 to 5e-05 M, kcat 1.2 s^-1, concentration(5alpha-Androstane-17beta-ol-3-one) 2e-05 to 0.0001 M
  NAD+ + Ethanol => H+ + NADH + Acetaldehyde; tissue liver; rate law Michaelis-Menten; recombinant; pH 9, 37 °C; concentration(NAD+) 0.00175 M, kcat 1.2 s^-1, concentration(Ethanol) 0.55 M
  Ethanol + NAD+ => NADH + Acetaldehyde + H+; tissue liver; rate law Michaelis-Menten; recombinant; pH 9, 25 °C; concentration(Ethanol) 0.55 M, concentration(NAD+) 0.00175 M, kcat 0.5 s^-1
Homo sapiens: alcohol dehydrogenase (EC 1.1.1.1), ADH1C (P00326). Source: Comparison of three classes of human liver alcohol dehydrogenase. Emphasis on different substrate binding pockets (PMID 2226453).
  Ethanol + NAD+ => H+ + NADH + Acetaldehyde; tissue liver; pH 10, 25 °C; Km(Ethanol) 0.0011 M, kcat 2.333 s^-1, Km(NAD+) 4e-05 M, kcat/Km(Ethanol) 2167 M^-1 s^-1
Homo sapiens: alcohol dehydrogenase (EC 1.1.1.1), ADH1C (P00326). Source: Kinetic properties of human liver alcohol dehydrogenase: oxidation of alcohols by class I isoenzymes (PMID 6342669).
  NAD+ + Ethanol => Acetaldehyde + NADH + H+; tissue liver; rate law Michaelis-Menten; pH 10, 25 °C; Km(Ethanol) 0.002 M, kcat/Km(Ethanol) 2000 M^-1 s^-1, kcat 3.833 s^-1, concentration(NAD+) 0.0024 M
  Ethanol + NAD+ => Acetaldehyde + NADH + H+; tissue liver; rate law Michaelis-Menten; pH 10, 25 °C; kcat/Km(Ethanol) 1333 M^-1 s^-1, concentration(NAD+) 0.0024 M, kcat 1.333 s^-1, Km(Ethanol) 0.001 M
Homo sapiens: alcohol dehydrogenase (EC 1.1.1.1), ADH1A (P07327), ADH1B (P00325), ADH1B (P00325). Source: Kinetic properties of human liver alcohol dehydrogenase: oxidation of alcohols by class I isoenzymes (PMID 6342669).
  NAD+ + Ethanol => NADH + H+ + Acetaldehyde; tissue liver; rate law Michaelis-Menten; pH 10, 25 °C; kcat 3.333 s^-1, Km(Ethanol) 0.002 M, kcat/Km(Ethanol) 1667 M^-1 s^-1, concentration(NAD+) 0.0024 M
Homo sapiens: alcohol dehydrogenase (EC 1.1.1.1), ADH1A (P07327), ADH1C (P00326), ADH1C (P00326). Source: Kinetic properties of human liver alcohol dehydrogenase: oxidation of alcohols by class I isoenzymes (PMID 6342669).
  NAD+ + Ethanol => H+ + NADH + Acetaldehyde; tissue liver; rate law Michaelis-Menten; pH 10, 25 °C; concentration(NAD+) 0.0024 M, kcat 4 s^-1, kcat/Km(Ethanol) 2333 M^-1 s^-1, Km(Ethanol) 0.0017 M
  NAD+ + Ethanol => Acetaldehyde + H+ + NADH; tissue liver; rate law Michaelis-Menten; pH 10, 25 °C; kcat/Km(Ethanol) 1500 M^-1 s^-1, concentration(NAD+) 0.0024 M, kcat 2.367 s^-1, Km(Ethanol) 0.0016 M
Homo sapiens: alcohol dehydrogenase (EC 1.1.1.1), ADH4 (P08319). Source: The specificity of alcohol dehydrogenase with cis-retinoids. Activity with 11-cis-retinol and localization in retina (PMID 15096205).
  NAD+ + Ethanol => H+ + NADH + Acetaldehyde
  values for mutant M141L isoenzyme ADH4, pH 7.5, 25.0 °C: Km(Ethanol) 0.04 M, kcat(Ethanol) 18.42 s^-1, kcat/Km(Ethanol) 466.7 M^-1 s^-1
Homo sapiens: alcohol dehydrogenase (EC 1.1.1.1), ADH4 (P08319). Source: Physical and enzymatic properties of a class II alcohol dehydrogenase isozyme of human liver: pi-ADH (PMID 6397223).
  Ethanol + NAD+ => NADH + H+ + Acetaldehyde; tissue liver; pH 10, 25 °C; kcat/Km(Ethanol) 66.67 M^-1 s^-1, concentration(NAD+) 0.0024 M, kcat 7.833 s^-1, Km(Ethanol) 0.12 M
Homo sapiens: alcohol dehydrogenase (EC 1.1.1.1), ADH5 (P11766). Source: Hydrophobic anion activation of human liver chi chi alcohol dehydrogenase (PMID 2043614).
  NAD+ + Ethanol => H+ + Acetaldehyde + NADH; tissue liver; activated by Octanoate; cofactor Zn2+; rate law Activation; pH 10, 25 °C; Km(Ethanol) 1.3 M, concentration(Octanoate) 0.0001 to 0.001 M, concentration(NAD+) 0.0025 M, concentration(Ethanol) 0 to 0.5 M
  Acetaldehyde + NADH + H+ => NAD+ + Ethanol; tissue liver; inhibited by Octanoate; cofactor Zn2+; rate law Activation; pH 7, 25 °C; concentration(NADH) 0.00023 M, concentration(Octanoate) 0 to 0.0028 M, Activation constant(Octanoate) 0.00025 M
Homo sapiens: alcohol dehydrogenase (EC 1.1.1.1), ADH5 (P11766). Source: Comparison of three classes of human liver alcohol dehydrogenase. Emphasis on different substrate binding pockets (PMID 2226453).
  NAD+ + Ethanol => Acetaldehyde + NADH + H+; tissue liver; pH 10, 25 °C; Km(NAD+) 7e-05 M
Homo sapiens: S-(hydroxymethyl)glutathione dehydrogenase (EC 1.1.1.284), ADH5 (P11766). Source: Mutation of Arg-115 of human class III alcohol dehydrogenase: a binding site required for formaldehyde dehydrogenase activity and fatty acid activation (PMID 8460164).
  NAD+ + Ethanol => H+ + Acetaldehyde + NADH; tissue liver
  Ethanol + NAD+ => Acetaldehyde + H+ + NADH; tissue liver
  NAD+ + Ethanol => Acetaldehyde + H+ + NADH; tissue liver
  values for wildtype, pH 10.0: kcat/Km(Ethanol) 0.75 M^-1 s^-1
  values for mutant R115A, pH 10.0: kcat/Km(Ethanol) 0.25 M^-1 s^-1
  values for mutant R115D, pH 10.0: kcat/Km(Ethanol) 0.25 M^-1 s^-1
Kluyveromyces lactis: alcohol dehydrogenase (EC 1.1.1.1), ADH3 (P49384). Source: Kinetic properties of native and mutagenized isoforms of mitochondrial alcohol dehydrogenase III purified from Kluyveromyces lactis (PMID 15556281).
  Ethanol + NAD+ => H+ + NADH + Acetaldehyde; pH 8, 25 °C; kcat/Km(NAD+) 1.047e+06 M^-1 s^-1, kcat 408.3 s^-1, Km(NAD+) 0.00039 M, concentration(NAD+) 5e-05 to 0.02 M
  Ethanol + NAD+ => NADH + Acetaldehyde + H+
  NAD+ + Ethanol => H+ + Acetaldehyde + NADH
  Ethanol + NAD+ => NADH + H+ + Acetaldehyde
  NAD+ + Ethanol => NADH + H+ + Acetaldehyde
  Ethanol + NAD+ => NADH + Acetaldehyde + H+; pH 8, 25 °C; kcat 253.3 s^-1, concentration(Ethanol) 0.001 to 0.2 M, kcat/Km(Ethanol) 5.067e+05 M^-1 s^-1, Km(Ethanol) 0.0005 M
  H+ + NADH + Acetaldehyde => Ethanol + NAD+; pH 8, 25 °C; concentration(NADH) 2e-06 to 0.0004 M, kcat/Km(NADH) 4e+07 M^-1 s^-1, Km(NADH) 2.5e-05 M, kcat 1000 s^-1
  NADH + H+ + Acetaldehyde => Ethanol + NAD+
  H+ + NADH + Acetaldehyde => NAD+ + Ethanol
  Acetaldehyde + H+ + NADH => Ethanol + NAD+
  NADH + Acetaldehyde + H+ => Ethanol + NAD+
  NADH + Acetaldehyde + H+ => Ethanol + NAD+; pH 8, 25 °C; kcat 1143 s^-1, kcat/Km(Acetaldehyde) 4.9e+05 M^-1 s^-1, concentration(Acetaldehyde) 0.0001 to 0.05 M, Km(Acetaldehyde) 0.00233 M
Lactococcus lactis subsp. cremoris: alcohol dehydrogenase (EC 1.1.1.1). Source: Galactose fermentation by Streptococcus lactis and Streptococcus cremoris: pathways, products, and regulation (PMID 6776093).
  NADH + Acetaldehyde + H+ => Ethanol + NAD+
  H+ + Acetaldehyde + NADH => NAD+ + Ethanol
Lactococcus lactis subsp. lactis: alcohol dehydrogenase (EC 1.1.1.1). Source: Galactose fermentation by Streptococcus lactis and Streptococcus cremoris: pathways, products, and regulation (PMID 6776093).
  NADH + Acetaldehyde + H+ => NAD+ + Ethanol
  Acetaldehyde + NADH + H+ => Ethanol + NAD+
  H+ + NADH + Acetaldehyde => NAD+ + Ethanol
  Acetaldehyde + NADH + H+ => NAD+ + Ethanol
Macaca mulatta: alcohol dehydrogenase (EC 1.1.1.1), ADH1A (P28469). Source: Alpha-isoenzyme of alcohol dehydrogenase from monkey liver. Cloning, expression, mechanism, coenzyme, and substrate specificity (PMID 1618764).
  Ethanol + NAD+ => Acetaldehyde + H+ + NADH; tissue liver; rate law Random Bi Bi; recombinant; pH 7.3, 30 °C; concentration(NAD+) 0.002 M, concentration(Ethanol) 0.01 to 0.1 M, kcat 1.1 s^-1, Km(Ethanol) 0.015 M
  NAD+ + Ethanol => Acetaldehyde + H+ + NADH; tissue liver; rate law Product inhibition; recombinant; pH 7.3, 30 °C; concentration(NAD+) 0.002 M, concentration(Acetaldehyde) 0 to 0.005 M, concentration(Ethanol) 0.01 to 0.05 M, concentration(unknown compound) 2.8e-07 M, Ki(Acetaldehyde) 6.3e-09 ± 1.5e-09 M, Ki(Acetaldehyde) 0.0032 ± 0.0007 M
  NAD+ + Ethanol => H+ + Acetaldehyde + NADH; tissue liver; rate law Inhibition; recombinant; pH 7.3, 30 °C; concentration(Acetaldehyde) 0.0143 to 0.1 M, concentration(Ethanol) 0 to 1.6 M, Ki(Acetaldehyde) 0.029 ± 0.009 M, concentration(unknown compound) 1.8e-08 M, concentration(NAD+) 0.0002 M, Ki(Acetaldehyde) 2.6e-07 ± 1.3e-07 M
  NAD+ + Ethanol => Acetaldehyde + H+ + NADH; tissue liver; inhibited by Trifluoroethanol; rate law Dead-end inhibition; recombinant; pH 7.3, 30 °C; Ki(Trifluoroethanol) 0.04 ± 0.014 M, concentration(Trifluoroethanol) 0 to 0.04 M, Ki(Trifluoroethanol) 4.3e-09 ± 4e-10 M, concentration(unknown compound) 8.5e-08 M, concentration(NAD+) 5.6e-05 to 0.0005 M, concentration(Ethanol) 0.015 M
  NADH + H+ + Acetaldehyde => Ethanol + NAD+; tissue liver; inhibited by Trifluoroethanol; rate law Inhibition; recombinant; pH 7.3, 30 °C; concentration(NADH) 9.2e-05 M, concentration(Acetaldehyde) 0.00714 to 0.05 M, concentration(unknown compound) 1.2e-08 M, concentration(Trifluoroethanol) 0 to 0.02 M, Ki(Trifluoroethanol) 0.0076 ± 0.0008 M, Ki(Trifluoroethanol) 1.3e-08 ± 2e-09 M
  NADH + Acetaldehyde + H+ => NAD+ + Ethanol; tissue liver; inhibited by Tetramethylene sulfoxid; rate law Inhibition; recombinant; pH 7.3, 30 °C; concentration(Tetramethylene sulfoxid) 0 to 0.02 M, Ki(Tetramethylene sulfoxid) 6.7e-09 ± 2e-10 M, concentration(NADH) 1.8e-08 to 1e-07 M, Ki(Tetramethylene sulfoxid) 0.0064 ± 0.0002 M, concentration(Acetaldehyde) 0.04 M, concentration(unknown compound) 2.5e-08 M
  Acetaldehyde + H+ + NADH => Ethanol + NAD+; tissue liver; rate law Inhibition; recombinant; pH 7.3, 30 °C; concentration(NADH) 2e-08 to 1e-07 M, concentration(Acetaldehyde) 0.04 M, concentration(unknown compound) 1.2e-08 M, concentration(Ethanol) 0 to 0.4 M, Ki(Ethanol) 0.066 ± 0.003 M
  NAD+ + Ethanol => Acetaldehyde + H+ + NADH; tissue liver; recombinant; pH 7.3, 30 °C; concentration(NAD+) 4e-05 to 0.0003 M, Km(NAD+) 0.0001 M, Km(Ethanol) 0.014 M, concentration(Ethanol) 0.008 to 0.075 M, kcat 1.1 s^-1, Ki(NAD+) 0.00016 M, concentration(unknown compound) 2e-07 M
  NAD+ + Ethanol => Acetaldehyde + H+ + NADH; tissue liver
  NAD+ + Ethanol => H+ + Acetaldehyde + NADH; tissue liver
  H+ + Acetaldehyde + NADH => Ethanol + NAD+; tissue liver; recombinant; pH 7.3, 30 °C; Km(Acetaldehyde) 0.036 M, kcat 74 s^-1, Km(NADH) 2.8e-05 M, concentration(Acetaldehyde) 0.022 to 0.2 M, Ki(NADH) 2e-06 M, concentration(unknown compound) 8.7e-09 M, concentration(NADH) 2e-05 to 0.0002 M
  H+ + Acetaldehyde + NADH => NAD+ + Ethanol; tissue liver
  Acetaldehyde + NADH + H+ => NAD+ + Ethanol; tissue liver
  Ethanol + NAD+ => Acetaldehyde + H+ + NADH; tissue liver; inhibited by Fomepizole; recombinant; pH 7.3, 30 °C; Ki(Fomepizole) 3.5e-06 M
  Ethanol + NAD+ => Acetaldehyde + H+ + NADH; tissue liver; inhibited by Tetramethylen sulfoxide; recombinant; pH 7.3, 30 °C; Ki(Tetramethylen sulfoxide) 0.0028 M
Mesocricetus auratus: alcohol dehydrogenase (EC 1.1.1.1). Source: Isolation and characterization of three alcohol dehydrogenase isozymes from Syrian golden hamsters (PMID 8730210).
  Ethanol + NAD+ => Acetaldehyde + H+ + NADH; tissue liver; rate law Michaelis-Menten; pH 10, 25 °C; Km(Ethanol) 0.0005 M, kcat 2.833 s^-1, concentration(NAD+) 0.0024 M, kcat/Km(Ethanol) 5667 M^-1 s^-1, concentration(unknown compound) 1e-09 to 1e-08 M
  NAD+ + Ethanol => H+ + Acetaldehyde + NADH; tissue liver; rate law Michaelis-Menten; pH 10, 25 °C; concentration(unknown compound) 1e-09 to 1e-08 M, kcat 3.383 s^-1, concentration(NAD+) 0.0024 M, kcat/Km(Ethanol) 4500 M^-1 s^-1, Km(Ethanol) 0.00076 M
  Ethanol + NAD+ => Acetaldehyde + H+ + NADH; tissue testis; rate law Michaelis-Menten; pH 10, 25 °C; kcat/Km(Ethanol) 333.3 M^-1 s^-1, concentration(NAD+) 0.0024 M, concentration(unknown compound) 1e-09 to 1e-08 M, kcat 9.583 s^-1, Km(Ethanol) 0.028 M
  NAD+ + Ethanol => NADH + Acetaldehyde + H+; tissue liver; inhibited by o-Phenantroline
  Ethanol + NAD+ => H+ + Acetaldehyde + NADH; tissue liver; inhibited by o-Phenantroline, Genistein, Testosterone, Daidzein, Biochanin
  Ethanol + NAD+ => Acetaldehyde + H+ + NADH; tissue testis; inhibited by o-Phenantroline
  NAD+ + Ethanol => Acetaldehyde + NADH + H+; tissue liver; inhibited by Fomepizole; rate law Competitive inhibition; pH 10, 25 °C; Ki(Fomepizole) 1e-07 M, IC50(Fomepizole) 2e-07 M, concentration(unknown compound) 1e-09 to 1e-08 M, concentration(NAD+) 0.0024 M, concentration(Ethanol) 0.04 M
  NAD+ + Ethanol => NADH + H+ + Acetaldehyde; tissue liver; inhibited by Fomepizole; rate law Competitive inhibition; pH 10, 25 °C; concentration(unknown compound) 1e-09 to 1e-08 M, Ki(Fomepizole) 1e-07 M, concentration(Ethanol) 0.04 M, concentration(NAD+) 0.0024 M, IC50(Fomepizole) 2e-07 M
  Ethanol + NAD+ => NADH + Acetaldehyde + H+; tissue testis; inhibited by Fomepizole; rate law Competitive inhibition; pH 10, 25 °C; IC50(Fomepizole) 4.2e-06 M, concentration(Ethanol) 0.04 M, concentration(NAD+) 0.0024 M, Ki(Fomepizole) 2.1e-06 M, concentration(unknown compound) 1e-09 to 1e-08 M
Moraxella sp.: alcohol dehydrogenase (EC 1.1.1.1), P81786. Source: Purification and characterization of an alcohol dehydrogenase from the Antarctic psychrophile Moraxella sp. TAE123 (PMID 9660191).
  NAD+ + Ethanol => NADH + Acetaldehyde + H+; rate law Michaelis-Menten; pH 7.4, 25 °C; Vmax 4.4e-05 mol s^-1 g^-1, concentration(unknown compound) 0.002 mg/ml, concentration(Ethanol) 5e-05 to 0.2 M, Km(Ethanol) 0.00058 M, kcat/Km(Ethanol) 1.578e+04 M^-1 s^-1, concentration(NAD+) 0.0015 M, kcat 9.152 s^-1
  Ethanol + NAD+ => NADH + H+ + Acetaldehyde; rate law Michaelis-Menten; pH 7.4, 25 °C; kcat 1.663 s^-1, concentration(unknown compound) 0.002 mg/ml, concentration(Ethanol) 0.035 M, kcat/Km(NAD+) 9240 M^-1 s^-1, Vmax 8e-06 mol s^-1 g^-1, concentration(NAD+) 1e-06 to 0.0075 M, Km(NAD+) 0.00018 M
Mus musculus: alcohol dehydrogenase (EC 1.1.1.1), Adh1 (P00329). Source: The specificity of alcohol dehydrogenase with cis-retinoids. Activity with 11-cis-retinol and localization in retina (PMID 15096205).
  NAD+ + Ethanol => Acetaldehyde + NADH + H+; recombinant; pH 7.5, 25 °C; kcat/Km(Ethanol) 4000 ± 750 M^-1 s^-1, Km(Ethanol) 0.00048 ± 9e-05 M, concentration(NAD+) 0.0003 M, kcat 1.917 ± 0.08333 s^-1
  Ethanol + NAD+ => Acetaldehyde + H+ + NADH; recombinant; pH 10.5, 25 °C; kcat 4.417 ± 0.08333 s^-1, kcat/Km(Ethanol) 5333 ± 416.7 M^-1 s^-1, concentration(NAD+) 0.0003 M, Km(Ethanol) 0.00083 ± 6e-05 M
Mus musculus: alcohol dehydrogenase (EC 1.1.1.1), Adh4 (Q9QYY9). Source: The specificity of alcohol dehydrogenase with cis-retinoids. Activity with 11-cis-retinol and localization in retina (PMID 15096205).
  Ethanol + NAD+ => H+ + Acetaldehyde + NADH; recombinant; pH 7.5, 25 °C; concentration(NAD+) 0.0024 M, Km(Ethanol) 1.625 ± 0.37 M, kcat/Km(Ethanol) 25 ± 6.667 M^-1 s^-1, kcat 41.33 ± 3.75 s^-1
  NAD+ + Ethanol => Acetaldehyde + H+ + NADH; recombinant; pH 10.5, 25 °C; concentration(NAD+) 0.0024 M, kcat/Km(Ethanol) 850 ± 216.7 M^-1 s^-1, kcat 215 ± 15.08 s^-1, Km(Ethanol) 0.255 ± 0.06 M
Phaseolus vulgaris: alcohol dehydrogenase (EC 1.1.1.1). Source: Inducible UDP-glucose dehydrogenase from French bean (Phaseolus vulgaris L.) locates to vascular tissue and has alcohol dehydrogenase activity (PMID 8546701).
  Ethanol + NAD+ => H+ + Acetaldehyde + NADH; tissue cell suspension culture; pH 8.5; concentration(Ethanol) 0.005 M, Km(Ethanol) 0.0018 ± 0.0005 M, concentration(NAD+) 0.002 M, Km(NAD+) 2e-05 ± 3e-06 M
Rattus norvegicus: alcohol dehydrogenase (EC 1.1.1.1).
  NAD+ + Ethanol => NADH + Acetaldehyde + H+; rate law Michaelis-Menten; pH 7.5, 25 °C; concentration(NAD+) 0.004 M, kcat/Km(Ethanol) 3.333 M^-1 s^-1, Km(Ethanol) 5 M, kcat 16.67 s^-1
  Ethanol + NAD+ => H+ + NADH + Acetaldehyde; rate law Michaelis-Menten; pH 7.5, 25 °C; kcat 0.65 s^-1, concentration(NAD+) 0.0024 M, Km(Ethanol) 0.0014 M, kcat/Km(Ethanol) 466.7 M^-1 s^-1
  NAD+ + Ethanol => H+ + Acetaldehyde + NADH; pH 7.5, 25 °C; Ki(Pyrazole) 0.00056 M
  NAD+ + Ethanol => Acetaldehyde + H+ + NADH; pH 7.5, 25 °C; Ki(Fomepizole) 0.0002 M
  NAD+ + Ethanol => NADH + H+ + Acetaldehyde; pH 7.5, 25 °C; Ki(Pyrazole) 4e-07 M
  Ethanol + NAD+ => H+ + Acetaldehyde + NADH; rate law Michaelis-Menten; pH 10, 25 °C; Km(Ethanol) 0.34 M, kcat/Km(Ethanol) 183.3 M^-1 s^-1, kcat 62.67 s^-1
Rattus norvegicus: alcohol dehydrogenase (EC 1.1.1.1), Adh5 (P12711). Source: Characterization of three isoenzymes of rat alcohol dehydrogenase. Tissue distribution and physical and enzymatic properties (PMID 3816781).
  H+ + NADH + Acetaldehyde => NAD+ + Ethanol; rate law Michaelis-Menten; pH 7.5, 25 °C; concentration(NADH) 0.000262 M, Km(Acetaldehyde) 0.00017 M, kcat/Km(Acetaldehyde) 1.667e+04 M^-1 s^-1, kcat 2.833 s^-1
  NAD+ + Ethanol => Acetaldehyde + NADH + H+; inhibited by Fomepizole; pH 7.5, 25 °C; Ki(Fomepizole) 1.2e-07 M
  NAD+ + Ethanol => H+ + Acetaldehyde + NADH; rate law Michaelis-Menten; pH 10, 25 °C; kcat 1 s^-1, Km(Ethanol) 0.0014 M, kcat/Km(Ethanol) 716.7 M^-1 s^-1
Saccharomyces cerevisiae: alcohol dehydrogenase (EC 1.1.1.1). Source: Can yeast glycolysis be understood in terms of in vitro kinetics of the constituent enzymes? Testing biochemistry (PMID 10951190).
  H+ + NADH + Acetaldehyde => NAD+ + Ethanol; Km(Acetaldehyde) 0.00111 M, Ki(Ethanol) 0.09 M, Ki(Acetaldehyde) 0.0011 M, Vmax 0.0135 M s^-1, Ki(NADH) 3.1e-05 M, Ki(NAD+) 0.00092 M, Km(Ethanol) 0.017 M, Km(NADH) 0.00011 M, concentration(NADH) 0.00039 M, concentration(Ethanol) 0.05 M, concentration(NAD+) 0.0012 M, concentration(Acetaldehyde) 0.00017 M, Km(NAD+) 0.00017 M, Keq 6.9e-05
Saccharomyces cerevisiae: alcohol dehydrogenase (EC 1.1.1.1). Source: Schemes of flux control in a model of Saccharomyces cerevisiae glycolysis (PMID 12180966).
  Ethanol + NAD+ => Acetaldehyde + H+ + NADH; Ki(Acetaldehyde) 0.0011 M, concentration(Acetaldehyde) 0.0001781 M, Ki(NADH) 3.1e-05 M, Km(Acetaldehyde) 0.00111 M, Km(NADH) 0.00011 M, concentration(Ethanol) 0.05 M, Km(Ethanol) 0.017 M, concentration(NAD+) 0.001503 M, Ki(NAD+) 0.00092 M, Ki(Ethanol) 0.09 M, concentration(NADH) 8.671e-05 M, Km(NAD+) 0.00017 M, Keq 6.9e-05, Vmax 209.5
Saccharomyces cerevisiae: alcohol dehydrogenase (EC 1.1.1.1). Source: Measuring enzyme activities under standardized in vivo-like conditions for systems biology (PMID 20067525).
  NAD+ + Ethanol => NADH + Acetaldehyde + H+
Saccharomyces cerevisiae: alcohol dehydrogenase (EC 1.1.1.1). Source: A new regulatory principle for in vivo biochemistry: pleiotropic low affinity regulation by the adenine nucleotides--illustrated for the glycolytic enzymes of Saccharomyces cerevisiae (PMID 23856461).
  NAD+ + Ethanol => NADH + H+ + Acetaldehyde; rate law Michaelis-Menten; pH 6.8, 30 °C; concentration(NAD+) 0.002 M, Km(Ethanol) 0.233 ± 0.035 M, Vmax 0.0003517 ± 4.5e-05 mol s^-1 g^-1, concentration(Ethanol) 0 to 1 M
  Ethanol + NAD+ => NADH + Acetaldehyde + H+; activated by Mg2+; inhibited by ATP; rate law Uncompetitive inhibition; pH 6.8, 30 °C; Ki(ATP) 0.0059 ± 0.001 M, concentration(Ethanol) 0 to 1 M, concentration(NAD+) 0.002 M, concentration(ATP) 0.0001 to 0.01 M, concentration(ATP) 0.0001 to 0.01 M
  NAD+ + Ethanol => NADH + H+ + Acetaldehyde; activated by Mg2+; inhibited by ADP; rate law Uncompetitive inhibition; pH 6.8, 30 °C; concentration(Mg2+) 0.0001 to 0.01 M, concentration(ADP) 0.0001 to 0.01 M, Ki(ADP) 0.017 ± 0.0021 M, concentration(Ethanol) 0 to 1 M, concentration(NAD+) 0.002 M
  NAD+ + Ethanol => NADH + H+ + Acetaldehyde; activated by Mg2+; inhibited by AMP; rate law Uncompetitive inhibition; pH 6.8, 30 °C; Ki(AMP) 0.019 ± 0.0025 M, concentration(Mg2+) 0.0001 to 0.01 M, concentration(AMP) 0.0001 to 0.01 M, concentration(NAD+) 0.002 M, concentration(Ethanol) 0 to 1 M
Saccharomyces cerevisiae: alcohol dehydrogenase (EC 1.1.1.1), ADH1 (P00330).
  H+ + NADH + Acetaldehyde => Ethanol + NAD+; rate law Ordered Bi Bi; concentration(NAD+) 0.001503 M, kcat 176 s^-1, Ki(NAD+) 0.00092 M, Km(NADH) 0.00011 M, Km(Ethanol) 0.017 M, concentration(unknown compound) 0.0001639 M, concentration(Ethanol) 0.2219 M, Ki(Ethanol) 0.09 M, Km(Acetaldehyde) 0.0004622 M, concentration(Acetaldehyde) 0.0001781 M, Ki(NADH) 3.1e-05 M, Km(NAD+) 0.00017 M, Keq 1.449e+04, concentration(NADH) 8.671e-05 M, Ki(Acetaldehyde) 0.0011 M
Saccharomyces cerevisiae: alcohol dehydrogenase (EC 1.1.1.1), ADH1 (P00330). Source: A model of yeast glycolysis based on a consistent kinetic characterisation of all its enzymes (PMID 23831062).
  NADH + Acetaldehyde + H+ => Ethanol + NAD+; rate law Michaelis-Menten; recombinant; pH 6.5, 30 °C; kcat 176 ± 2.3 s^-1, concentration(Acetaldehyde) 0 to 0.008 M, Km(Acetaldehyde) 0.000462 ± 2.4e-05 M, concentration(NADH) 0.00018 M
Saccharomyces cerevisiae: alcohol dehydrogenase (EC 1.1.1.1), ADH4 (P10127). Source: Overexpression, purification and properties of alcohol dehydrogenase IV from Saccharomyces cerevisiae (PMID 3282541).
  NAD+ + Ethanol => Acetaldehyde + H+ + NADH; recombinant; pH 8.3, 30 °C; Km(Ethanol) 0.0167 M, Km(NAD+) 5.9e-05 M, concentration(NAD+) 0 to 0.005 M, concentration(Ethanol) 0 to 0.1 M, specific enz. activity 0.0003667 katal g^-1
  Acetaldehyde + NADH + H+ => NAD+ + Ethanol; recombinant; pH 8.3, 30 °C; Km(Acetaldehyde) 0.00283 M, Km(NADH) 0.000122 M
Saccharomyces cerevisiae: alcohol dehydrogenase (EC 1.1.1.1), ADH5 (P38113).
  H+ + Acetaldehyde + NADH => NAD+ + Ethanol; rate law Ordered Bi Bi; concentration(NADH) 8.671e-05 M, concentration(Ethanol) 0.2219 M, concentration(NAD+) 0.001503 M, concentration(Acetaldehyde) 0.0001781 M, Km(NAD+) 0.00017 M, concentration(unknown compound) 4.25e-06 M, Km(NADH) 0.00011 M, Ki(Acetaldehyde) 0.0011 M, Ki(Ethanol) 0.09 M, Ki(NADH) 3.1e-05 M, kcat 0 s^-1, Km(Acetaldehyde) 0.00111 M, Km(Ethanol) 0.017 M, Keq 1.449e+04, Ki(NAD+) 0.00092 M
Saimiri sciureus: alcohol dehydrogenase (EC 1.1.1.1).
  Ethanol + NAD+ => Acetaldehyde + H+ + NADH; rate law Michaelis-Menten; pH 10, 24.8 °C; kcat 0.5667 s^-1, concentration(Ethanol) 0.008 M, Km(NAD+) 7e-06 M, Ki(Fomepizole) 5e-07 M
Saimiri sciureus: alcohol dehydrogenase (EC 1.1.1.1). Source: Simian liver alcohol dehydrogenase: isolation and characterization of isoenzymes from Saimiri sciureus (PMID 7011375).
  NAD+ + Ethanol => NADH + H+ + Acetaldehyde; tissue liver; inhibited by Fomepizole; rate law Michaelis-Menten; pH 10, 24.8 °C; Ki(Fomepizole) 5e-07 M, kcat 0.5667 s^-1, Km(Ethanol) 0.0008 M, concentration(NAD+) 0.0024 M
  NAD+ + Ethanol => Acetaldehyde + H+ + NADH; tissue liver; inhibited by Fomepizole; rate law Michaelis-Menten; pH 7.5, 24.8 °C; Km(Ethanol) 0.00018 M, concentration(NAD+) 0.0024 M, kcat 0.4 s^-1, Ki(Fomepizole) 2e-07 M
  NAD+ + Ethanol => Acetaldehyde + H+ + NADH; tissue liver; inhibited by Fomepizole; rate law Michaelis-Menten; pH 7.5, 24.8 °C; concentration(Ethanol) 0.0018 M, kcat 0.4 s^-1, Ki(Fomepizole) 2e-07 M, Km(NAD+) 1.2e-05 M
  H+ + NADH + Acetaldehyde => Ethanol + NAD+; tissue liver; rate law Michaelis-Menten; pH 7, 24.8 °C; kcat 16.67 s^-1, Km(Acetaldehyde) 0.0001 M, concentration(NADH) 0.00024 M
  NAD+ + Ethanol => H+ + Acetaldehyde + NADH; tissue liver; inhibited by Fomepizole; rate law Michaelis-Menten; pH 10, 24.8 °C; kcat 0.45 s^-1, Km(Ethanol) 0.005 M, concentration(NAD+) 0.0024 M, Ki(Fomepizole) 4e-06 M
  NAD+ + Ethanol => NADH + Acetaldehyde + H+; tissue liver; inhibited by Fomepizole; rate law Michaelis-Menten; pH 10, 24.8 °C; Ki(Fomepizole) 4e-06 M, concentration(Ethanol) 0.05 M, kcat 0.45 s^-1, Km(NAD+) 1.4e-05 M
  NAD+ + Ethanol => Acetaldehyde + H+ + NADH; tissue liver; inhibited by Fomepizole; rate law Michaelis-Menten; pH 7.5, 24.8 °C; concentration(NAD+) 0.0024 M, Km(Ethanol) 0.004 M, Ki(Fomepizole) 1.1e-05 M, kcat 0.08333 s^-1
  NAD+ + Ethanol => H+ + NADH + Acetaldehyde; tissue liver; inhibited by Fomepizole; rate law Michaelis-Menten; pH 7.5, 24.8 °C; Ki(Fomepizole) 1.1e-05 M, Km(NAD+) 5e-06 M, concentration(Ethanol) 0.04 M, kcat 0.08333 s^-1
  H+ + NADH + Acetaldehyde => Ethanol + NAD+; tissue liver; rate law Michaelis-Menten; pH 7, 24.8 °C; Km(Acetaldehyde) 0.0114 M, kcat 3.333 s^-1, concentration(NADH) 0.00024 M
Struthio camelus: alcohol dehydrogenase (EC 1.1.1.1), ADH4 (P80468). Source: The vertebrate alcohol dehydrogenase system: variable class II type form elucidates separate stages of enzymogenesis (PMID 7479907).
  NAD+ + Ethanol => H+ + NADH + Acetaldehyde; tissue liver; pH 10, 25 °C; kcat 0.6 s^-1, Km(Ethanol) 0.00071 M
  Ethanol + NAD+ => NADH + H+ + Acetaldehyde; tissue liver; inhibited by Fomepizole; rate law Inhibition; pH 10, 25 °C; Ki(Fomepizole) 4e-06 M
Sulfolobus solfataricus: alcohol dehydrogenase (EC 1.1.1.1), adh (P39462). Source: A novel archaebacterial NAD+-dependent alcohol dehydrogenase. Purification and properties (PMID 3115775).
  NAD+ + Ethanol => H+ + NADH + Acetaldehyde; pH 8, 65 °C; kcat/Km(Ethanol) 6667 M^-1 s^-1, concentration(NAD+) 0.001 M, concentration(unknown compound) 0.0005 to 0.001 mg/ml, kcat 1.883 s^-1, Km(Ethanol) 0.00026 M
Zea mays: alcohol dehydrogenase (EC 1.1.1.1). Source: Novel characteristics of UDP-glucose dehydrogenase activities in maize: non-involvement of alcohol dehydrogenases in cell wall polysaccharide biosynthesis (PMID 16453102).
  Ethanol + NAD+ => H+ + NADH + Acetaldehyde; tissue leaf; rate law Michaelis-Menten; pH 8, 20 °C; Km(Ethanol) 0.0119 M, concentration(NAD+) 0.002 M
  Ethanol + NAD+ => H+ + Acetaldehyde + NADH; tissue cell suspension culture; rate law Michaelis-Menten; pH 8, 20 °C; concentration(NAD+) 0.002 M, Km(Ethanol) 0.0089 M
  Ethanol + NAD+ => Acetaldehyde + H+ + NADH; tissue leaf; rate law Michaelis-Menten; pH 8, 20 °C; concentration(Ethanol) 0.005 M, Km(NAD+) 0.00015 M
  NAD+ + Ethanol => Acetaldehyde + H+ + NADH; tissue cell suspension culture; rate law Michaelis-Menten; pH 8, 20 °C; concentration(Ethanol) 0.005 M, Km(NAD+) 0.0001 M

Reaction: NAD+ + Ethanol <-> NADH + H+ + Acetaldehyde (SABIO-RK)